# Adseverin (gene SCIN, UniProt Q28046, BMDBP02704)

Organism: Bos taurus
Type: enzyme
General function: Involved in actin filament binding
Specific function: Ca(2+)-dependent actin filament-severing protein that has a regulatory function in exocytosis by affecting the organization of the microfilament network underneath the plasma membrane. In vitro, also has barbed end capping and nucleating activities in the presence of Ca(2+) (PubMed:1651929, PubMed:1847925, PubMed:8780652). Severing activity is inhibited by phosphatidylinositol 4,5-bis-phosphate (PIP2) (PubMed:8780652). Required for megakaryocyte differentiation, maturation, polyploidization and apoptosis with the release of platelet-like particles (By similarity). Plays a role in osteoclastogenesis (OCG) and actin cytoskeletal organization in osteoclasts (By similarity). Regulates chondrocyte proliferation and differentiation (By similarity). Inhibits cell proliferation and tumorigenesis. Signaling is mediated by MAPK, p38 and JNK pathways (By similarity).

## Associated metabolites
Calcium